Organism: Homo sapiens
Source: OmniPath curated transcription factor targets (part 1 of 2)

Targets, with the resources that list them (328):
- ABCA1: CollecTRI, DoRothEA, ExTRI, TRRUST; PMID 17135302
- ABCB1: CollecTRI, DoRothEA, ExTRI, HOCOMOCO, TFactS, TRRUST; PMID 10026303, 12527911, 18234965, 19763573, 21054339, 22927901
- ABCG2: CollecTRI, DoRothEA, TRRUST; PMID 10342828
- ADORA1: CollecTRI, DoRothEA, TRRUST; PMID 9547356
- ADORA2A: CollecTRI, DoRothEA, PAZAR, TRRUST; PMID 17082635
- ADORA3: CollecTRI, DoRothEA, TRRUST; PMID 17216675
- AGER: CollecTRI, DoRothEA, KEGG, TRRUST; PMID 18622638, 19616578
- AGT: CollecTRI, DoRothEA, ExTRI, NTNU.Curated, RegNetwork, TRED, TRRUST; PMID 10628750, 8613256, 8833654
- AKT1: ARACNe-GTEx, CollecTRI, DoRothEA, ExTRI, RegNetwork, TRED, TRRUST; PMID 18031796, 20186924, 20649564
- AKT2: CollecTRI, DoRothEA, TRRUST; PMID 20514445
- ALOX5 (arachidonate 5-lipoxygenase): CollecTRI, DoRothEA, TRRUST; PMID 15517885
- ALOX5AP: CollecTRI, DoRothEA, HOCOMOCO, JASPAR, TRRUST; PMID 20194722
- AMH: CollecTRI, DoRothEA, KEGG, TRRUST; PMID 15383177
- AMIGO2: CollecTRI, DoRothEA, HTRI, HTRIdb; PMID 18226221
- AR: CollecTRI, DoRothEA, ExTRI, GEREDB, RegNetwork, TRED, TRRUST; PMID 14576180, 14715080, 15517885, 16619263, 24466341
- BACE1: CollecTRI, DoRothEA, ExTRI, GOA, TRRUST; PMID 17385716, 21329555
- BAD: CollecTRI, DoRothEA, TRRUST; PMID 20596645
- BAX: ARACNe-GTEx, CollecTRI, DoRothEA, ExTRI, TRRUST; PMID 18034190, 18158998, 20056115
- BCL2 (BCL2 apoptosis regulator): CollecTRI, DoRothEA, ExTRI, IntAct, KEGG, ReMap, RegNetwork, TFactS, TRED, TRRUST; PMID 12835724, 14739605, 14978135, 15120608, 16022909, 16453001, 17098279, 17673602 and 12 more
- BCL2A1: CollecTRI, DoRothEA, DoRothEA-A, HTRI, HTRIdb, KEGG, SIGNOR, TRRUST; PMID 10049356, 10733571, 11880364, 15592513, 17000776, 19343319
- BCL2L1: CollecTRI, DoRothEA, ExTRI, IntAct, KEGG, NTNU.Curated, RegNetwork, TFactS, TRED, TRRUST; PMID 10585435, 10733571, 10925251, 12226754, 14739605, 14978135, 15231833, 15756023 and 11 more
- BCL2L11: CollecTRI, DoRothEA, ExTRI, NTNU.Curated, TRRUST; PMID 18223231, 23874387
- BCL3: ARACNe-GTEx, CollecTRI, DoRothEA, ExTRI, ReMap, RegNetwork, TRED, TRRUST; PMID 11387332
- BDKRB1: CollecTRI, DoRothEA, TRRUST; PMID 15705059
- BDNF: CollecTRI, DoRothEA, HOCOMOCO, HTRI, HTRIdb; PMID 18226221
- BGN (biglycan): CollecTRI, DoRothEA, TRRUST; PMID 15536164
- BHLHE40: CollecTRI, DoRothEA, ExTRI, HTRI, HTRIdb, ReMap; PMID 20018891, 22967044
- BHMT: CollecTRI, DoRothEA, ExTRI, TRRUST; PMID 16953798
- BIRC2: CollecTRI, DoRothEA, GEREDB, IntAct, KEGG, RegNetwork, TRED, TRRUST; PMID 12010810, 12687011, 12714587, 15050749, 15756023, 16453001, 17673602, 18566231 and 1 more
- BIRC3: CollecTRI, DoRothEA, DoRothEA-A, ExTRI, HTRI, HTRIdb, IntAct, JASPAR, KEGG, NTNU.Curated, RegNetwork, TRED, TRRUST; PMID 10733571, 10823821, 11297551, 11880364, 12010810, 15050749, 15231833, 15723831 and 9 more
- BIRC5: CollecTRI, DoRothEA, KEGG, TRRUST; PMID 14739605, 17553314, 20126979
- BMP2: CollecTRI, DoRothEA, ExTRI, GEREDB, TRRUST; PMID 12759356, 16835229, 17884819, 19140318
- BMP4: CollecTRI, ExTRI, SIGNOR; PMID 17350185
- BRCA2: CollecTRI, DoRothEA, DoRothEA-A, HTRI, HTRIdb, RegNetwork, TRED, TRRUST; PMID 10961992
- BTG2: CollecTRI, DoRothEA, ExTRI, NTNU.Curated, TRRUST; PMID 17363596
- CARD8: CollecTRI, DoRothEA, ExTRI, TRRUST; PMID 17878386
- CARM1: CollecTRI, DoRothEA, ExTRI, TRRUST; PMID 16497732, 20462455
- CASP3: CollecTRI, DoRothEA, TRRUST; PMID 20056115
- CASP9: CollecTRI, DoRothEA, TRRUST; PMID 20056115
- CCK: CollecTRI, DoRothEA, TRRUST; PMID 11022044
- CCL11: CollecTRI, CytReg, DoRothEA, DoRothEA-A, ExTRI, HTRI, HTRIdb, TRRUST; PMID 10586089, 11076795, 14660485, 15531761, 15972682, 16428072, 16604092, 18714023 and 1 more
- CCL13: CollecTRI, DoRothEA, TRRUST; PMID 10049733
- CCL19: CollecTRI, CytReg, DoRothEA, TRRUST; PMID 12820969, 17182562, 25656506
- CCL2: CollecTRI, CytReg, DoRothEA, DoRothEA-A, ExTRI, HTRI, HTRIdb, IntAct, KEGG, NTNU.Curated, ReMap, RegNetwork, TRED, TRRUST; PMID 10469356, 10530453, 10614622, 10636866, 10644332, 10744656, 10987310, 11006087 and 50 more
- CCL20: CollecTRI, CytReg, DoRothEA, ExTRI, RegNetwork, TRED, TRRUST; PMID 11581170, 11749970, 12414801, 19303953, 19324905, 21825016, 21852561, 22240809 and 1 more
- CCL22: CollecTRI, CytReg, DoRothEA, TRRUST; PMID 12820969, 17018379, 19122653
- CCL3: CollecTRI, CytReg, DoRothEA, ExTRI, KEGG, RegNetwork, TRED, TRRUST; PMID 11342414, 11716760, 16982926, 17707233, 22187158
- CCL4: CollecTRI, CytReg, DoRothEA, KEGG, TRRUST; PMID 11342414, 22030901, 27737814
- CCL5: CollecTRI, CytReg, DoRothEA, ExTRI, JASPAR, KEGG, RegNetwork, TRED, TRRUST; PMID 10926836, 11259372, 11389171, 11413310, 11478739, 12050170, 12122011, 12388374 and 19 more
- CCN1: CollecTRI, DoRothEA, ExTRI, HTRI, HTRIdb; PMID 20018891, 22253074
- CCN2: CollecTRI, DoRothEA, ExTRI, HTRI, HTRIdb, NTNU.Curated; PMID 19385047, 20018891
- CCNB1: CollecTRI, DoRothEA, TRRUST; PMID 11861406, 19610058
- CCND1: CollecTRI, DoRothEA, DoRothEA-A, ExTRI, HTRI, HTRIdb, IntAct, KEGG, NTNU.Curated, RegNetwork, TFactS, TRED, TRRUST; PMID 10409765, 10464245, 11861406, 12894581, 15755876, 15756023, 15856023, 15870875 and 20 more
- CCND2: CollecTRI, DoRothEA, TRRUST; PMID 18504428, 21790895
- CCR2: CollecTRI, DoRothEA, TRRUST; PMID 19156404
- CCR3: CollecTRI, DoRothEA, TRRUST; PMID 16604092
- CCR5: CollecTRI, DoRothEA, ExTRI, RegNetwork, TRED, TRRUST; PMID 12745546, 19469019, 9840284
- CCR7: CollecTRI, DoRothEA, TRRUST; PMID 11830455, 19164127, 22158872
- CD28 (CD28 molecule): CollecTRI, DoRothEA, ExTRI, TRRUST; PMID 16365455, 21268019, 7623820
- CD38: CollecTRI, DoRothEA, ExTRI, TRRUST; PMID 17322278, 18341691, 18384744, 18441094
- CD40: CollecTRI, DoRothEA, ExTRI, JASPAR, KEGG, TRRUST; PMID 10075983, 11313274, 17031478, 19164127, 9733827
- CD40LG: CollecTRI, DoRothEA, DoRothEA-A, ExTRI, HTRI, HTRIdb, RegNetwork, TRED, TRRUST; PMID 10369418, 11160303, 11529914, 21243522
- CD58: CollecTRI, DoRothEA, KEGG, ReMap, TRRUST; PMID 9733827
- CD69: CollecTRI, DoRothEA, IntAct, TRRUST; PMID 10480634
- CD74: CollecTRI, DoRothEA, DoRothEA-A, HTRI, HTRIdb, TRRUST; PMID 8164652
- CD80: CollecTRI, DoRothEA, SIGNOR, TRRUST; PMID 11359799, 12860928
- CD83: CollecTRI, DoRothEA, JASPAR, ReMap, TRRUST; PMID 19164127
- CD86: CollecTRI, DoRothEA, ExTRI, JASPAR, TRRUST; PMID 10586028, 12574356, 15895390, 15949284, 18929846, 19164127
- CDH1: CollecTRI, DoRothEA, TRRUST; PMID 20683022
- CDK4: ARACNe-GTEx, CollecTRI, DoRothEA, KEGG, TRRUST; PMID 18425349
- CDK6: CollecTRI, DoRothEA, ReMap, TRRUST; PMID 18504428
- CDKN1A (cyclin dependent kinase inhibitor 1A): ARACNe-GTEx, CollecTRI, DoRothEA, ExTRI, IntAct, NTNU.Curated, TRRUST; PMID 18269916, 18954936, 22305266, 23037503
- CEACAM1: CollecTRI, DoRothEA, TRRUST; PMID 11306560
- CFI: CollecTRI, DoRothEA, TRRUST; PMID 10630630
- CFLAR: CollecTRI, DoRothEA, GOA, KEGG, ReMap, TRRUST; PMID 15723831, 15986355, 18073330, 18222423, 19343319
- CFTR (CF transmembrane conductance regulator): CollecTRI, DoRothEA, ExTRI, RegNetwork, TRED, TRRUST; PMID 11114294
- COL1A1: CollecTRI, DoRothEA, GEREDB, RegNetwork, TFactS, TRED, TRRUST; PMID 10541434, 11277268
- COL1A2: CollecTRI, DoRothEA, DoRothEA-A, HTRI, HTRIdb, TRRUST; PMID 10201951
- COL2A1: CollecTRI, DoRothEA, JASPAR, TRRUST; PMID 19022820
- COL7A1: CollecTRI, DoRothEA, HOCOMOCO, JASPAR, TRRUST; PMID 10086338
- CR2: CollecTRI, DoRothEA, DoRothEA-A, HTRI, HTRIdb, TRRUST; PMID 12444129
- CREB3: CollecTRI, DoRothEA, TRRUST; PMID 17296613
- CRHR1 (corticotropin releasing hormone receptor 1): CollecTRI, DoRothEA, ExTRI, GEREDB, HOCOMOCO, TRRUST; PMID 20233629
- CRP: CollecTRI, DoRothEA, ExTRI, NTNU.Curated, TRRUST; PMID 12667216, 16116232, 17513780, 17704137
- CSF1: CollecTRI, CytReg, DoRothEA, ExTRI, HOCOMOCO, KEGG, TRRUST; PMID 10919279, 11949945, 18566389, 21106671, 21825016, 21895511
- CSF2: CollecTRI, CytReg, DoRothEA, ExTRI, KEGG, RegNetwork, TFactS, TRED, TRRD, TRRUST; PMID 10608823, 11395507, 11418664, 14741709, 18056447, 18230685, 18285351, 21071440 and 6 more
- CSNK2A1: CollecTRI, DoRothEA, JASPAR, TRRUST; PMID 19027835
- CTSB: CollecTRI, DoRothEA, RegNetwork, TRED, TRRUST; PMID 15102937, 18598236
- CXCL1: CollecTRI, CytReg, DoRothEA, ExTRI, HOCOMOCO, JASPAR, KEGG, RegNetwork, TRED, TRRUST; PMID 10530453, 11112786, 15958549, 16040075, 16617094, 16799643, 16825293, 25734337 and 1 more
- CXCL10: CollecTRI, CytReg, DoRothEA, ExTRI, KEGG, NTNU.Curated, RegNetwork, TRED, TRRUST; PMID 10756005, 15226358, 16253303, 16818736, 16982926, 17449583, 19342664, 19479051 and 10 more
- CXCL12: CollecTRI, CytReg, DoRothEA, ExTRI, TRRUST; PMID 16166627, 17530707, 18310089
- CXCL2: CollecTRI, CytReg, DoRothEA, ExTRI, HOCOMOCO, IntAct, JASPAR, KEGG, RegNetwork, TFactS, TRED, TRRUST; PMID 12914794, 14597166, 15132979, 15666090, 15722553, 16166378, 17363596, 17449583 and 6 more
- CXCL5: CollecTRI, CytReg, DoRothEA, DoRothEA-A, HOCOMOCO, HTRI, HTRIdb, JASPAR, TRRUST; PMID 11559712, 24337575
- CXCL8: CollecTRI, CytReg, DoRothEA, DoRothEA-A, ExTRI, GOA, HTRI, HTRIdb, IntAct, KEGG, NTNU.Curated, RegNetwork, TFactS, TRED, TRRUST; PMID 10202011, 10477716, 10506755, 10530453, 10745031, 10817569, 10928981, 10969814 and 118 more
- CXCR2 (C-X-C motif chemokine receptor 2): CollecTRI, DoRothEA, TRRUST; PMID 18555777, 19156404
- CXCR4: CollecTRI, DoRothEA, ExTRI, IntAct, TRRUST; PMID 12690099, 16267013, 20068066, 20157762
- CYP19A1: CollecTRI, DoRothEA, TRRUST; PMID 15459115, 18519709
- CYP1A1 (cytochrome P450 family 1 subfamily A member 1): CollecTRI, DoRothEA, TRRUST; PMID 19928584
- CYP27B1: CollecTRI, DoRothEA, TRRUST; PMID 19928584
- CYP2E1: CollecTRI, DoRothEA, GEREDB, TRRUST; PMID 19002106, 19928584
- CYP3A4: CollecTRI, DoRothEA, DoRothEA-A, GEREDB, HTRI, HTRIdb, TRRUST; PMID 16608838, 19002106
- CYP3A7: CollecTRI, DoRothEA, TRRUST; PMID 19928584
- DEFB4A: CollecTRI, DoRothEA, DoRothEA-A, ExTRI, HTRI, HTRIdb, TRRUST; PMID 11207625, 12682256, 16417227, 21518253
- DRD2 (dopamine receptor D2): CollecTRI, DoRothEA, ExTRI, NTNU.Curated, TRRUST; PMID 17317773, 18354387
- E2F1: CollecTRI, DoRothEA, TRRUST; PMID 16725311
- EBI3: CollecTRI, CytReg, DoRothEA, ExTRI, RegNetwork, TRED, TRRUST; PMID 15728491, 19556516, 9733827
- EDN1: CollecTRI, DoRothEA, DoRothEA-A, ExTRI, HTRI, HTRIdb, KEGG, NTNU.Curated, TRRUST; PMID 10969841, 18226221, 21334436
- EGFR: CollecTRI, DoRothEA, ExTRI, HOCOMOCO, ReMap, RegNetwork, TRED, TRRUST; PMID 17881446, 23379415
- EGR1: CollecTRI, DoRothEA, ExTRI, TFactS, TRRUST; PMID 15616591, 19276347, 20427719, 21983014
- ELF3: CollecTRI, DoRothEA, ExTRI, HOCOMOCO, JASPAR, RegNetwork, TFactS, TRED, TRRUST; PMID 12746898
- EPAS1: CollecTRI, DoRothEA, HOCOMOCO, TRRUST; PMID 20495570
- EPCAM: CollecTRI, DoRothEA, TRRUST; PMID 11505407
- ERAP1: CollecTRI, DoRothEA, HOCOMOCO, TRRUST; PMID 20103633
- ERAP2: CollecTRI, DoRothEA, TRRUST; PMID 20103633
- F3: CollecTRI, DoRothEA, DoRothEA-A, ExTRI, HTRI, HTRIdb, KEGG, NTNU.Curated, RegNetwork, TFactS, TRED, TRRUST; PMID 11057875, 11157486, 12746898, 15242552, 18226221, 19167713, 7615158, 7929355 and 2 more
- F8: CollecTRI, DoRothEA, TRRUST; PMID 10959692
- FAF1: CollecTRI, DoRothEA, TRRUST; PMID 17046979
- FAS: CollecTRI, DoRothEA, ExTRI, NTNU.Curated, TRRUST; PMID 10022897, 10871852, 11290773, 11473033, 16317104, 16784892, 19628709, 22669972 and 2 more
- FASLG: CollecTRI, DoRothEA, ExTRI, TRRUST; PMID 10671224, 12655294, 14563113, 15160330, 15215233, 15975999, 16770006, 21359529 and 1 more
- FBP1: CollecTRI, DoRothEA, TRRUST; PMID 11023824
- FCGRT: CollecTRI, DoRothEA, DoRothEA-A, HTRI, HTRIdb, IntAct; PMID 17709515
- FGF7: CollecTRI, DoRothEA, TRRUST; PMID 9869450
- FGF8 (fibroblast growth factor 8): CollecTRI, DoRothEA, ExTRI, IntAct, TRRUST; PMID 16683270
- FLT4: CollecTRI, DoRothEA, TRRUST; PMID 19901262
- FN1: CollecTRI, DoRothEA, ExTRI, GEREDB, IntAct, ReMap, RegNetwork, TFactS, TRED, TRRUST; PMID 10649441, 10867646, 12372417, 18064631, 22223884
- FOSB: CollecTRI, DoRothEA, HTRI, HTRIdb; PMID 20018891
- FOXO3: CollecTRI, DoRothEA, TRRUST; PMID 19299143
- FOXP3: CollecTRI, DoRothEA, ExTRI, IntAct, NTNU.Curated, TRRUST; PMID 20064450, 20462637, 21268019, 21508258, 23178569
- FST: CollecTRI, DoRothEA, HTRI, HTRIdb; PMID 18226221
- G0S2 (G0/G1 switch 2): CollecTRI, DoRothEA, HTRI, HTRIdb; PMID 18226221
- GABPB2 (GA binding protein transcription factor subunit beta 2): CollecTRI, DoRothEA, HTRI, HTRIdb; PMID 18226221
- GADD45G (growth arrest and DNA damage inducible gamma): CollecTRI, DoRothEA, KEGG, TRRUST; PMID 23681230
- GATA3: CollecTRI, DoRothEA, KEGG, TRRUST; PMID 20660789
- GCLC: CollecTRI, DoRothEA, TRRUST; PMID 11233143
- GDF15: CollecTRI, DoRothEA, ExTRI, HTRI, HTRIdb, NTNU.Curated; PMID 15757899
- GFAP: CollecTRI, DoRothEA, TRRUST; PMID 16516312, 20471977
- GKN2: CollecTRI, DoRothEA, TRRUST; PMID 17595528
- GNRH2: CollecTRI, DoRothEA, ExTRI, TRRUST; PMID 17451432
- GRIN1: CollecTRI, DoRothEA, TRRUST; PMID 15950782
- GSK3A: ARACNe-GTEx, CollecTRI, DoRothEA, TRRUST; PMID 11579131
- GSTP1: CollecTRI, DoRothEA, ExTRI, HOCOMOCO, JASPAR, RegNetwork, TRED, TRRUST; PMID 15013838
- GTF2B: CollecTRI, DoRothEA, TRRUST; PMID 7706261
- HBEGF: CollecTRI, DoRothEA, TRRUST; PMID 22641673
- HDAC1 (histone deacetylase 1): CollecTRI, DoRothEA, RegNetwork, TRED, TRRUST; PMID 23027620
- HDAC7: ARACNe-GTEx, CollecTRI, DoRothEA, TRRUST; PMID 21243522
- HES1: CollecTRI, DoRothEA, ExTRI, NTNU.Curated, TRRUST; PMID 11884528, 17876798
- HIF1A: CollecTRI, DoRothEA, ExTRI, KEGG, NTNU.Curated, TRRUST; PMID 17898080, 18498249, 23185316
- HLA-A: CollecTRI, DoRothEA, ExTRI, TRRUST; PMID 10845913, 12574356, 19428110
- HLA-F: CollecTRI, DoRothEA, TRRUST; PMID 11137213
- HMOX1: CollecTRI, DoRothEA, ExTRI, NTNU.Curated, TRRUST; PMID 19752329, 8016102
- HPSE: CollecTRI, DoRothEA, ExTRI, TRRUST; PMID 14558943, 17715045, 22001963
- HSD11B2: CollecTRI, DoRothEA, ExTRI, TRRUST; PMID 15659537, 20427719
- HYAL1: CollecTRI, DoRothEA, TRRUST; PMID 18718911
- ICAM1: ARACNe-GTEx, CollecTRI, DoRothEA, DoRothEA-A, ExTRI, HTRI, HTRIdb, IntAct, KEGG, NTNU.Curated, ReMap, RegNetwork, TFactS, TRED, TRRUST; PMID 10092659, 10228026, 10553096, 10738944, 10837365, 10926553, 10946302, 11401521 and 41 more
- IER3: CollecTRI, DoRothEA, DoRothEA-A, ExTRI, HTRI, HTRIdb, SIGNOR, TRRUST; PMID 12360408, 18191642, 9703517
- IFNA13: CollecTRI, DoRothEA, ExTRI, KEGG, TRRUST; PMID 15331713, 7957928, 8035474, 9446577
- IFNB1: CollecTRI, CytReg, DoRothEA, ExTRI, KEGG, RegNetwork, TRED, TRRUST; PMID 10074115, 10848607, 12005436, 12077266, 15699120, 15955070, 16125763, 17079305 and 13 more
- IFNG: CollecTRI, CytReg, DoRothEA, DoRothEA-A, ExTRI, GEREDB, HTRI, HTRIdb, KEGG, TRRUST; PMID 10075983, 10227974, 12105194, 12757742, 12759422, 12842891, 14662860, 17035338 and 10 more
- IGF2BP2: CollecTRI, DoRothEA, TRRUST; PMID 17426251
- IGFBP5: CollecTRI, DoRothEA, HTRI, HTRIdb; PMID 18226221
- IL10: CollecTRI, CytReg, DoRothEA, ExTRI, KEGG, TRRUST; PMID 18077329, 18760861, 19122653, 19124729, 22070873, 27324129, 9310124

Transcription factor: RELA (RELA proto-oncogene, NF-kB subunit)
